Reaction: Glucosyl Phosphoglycerol (SA) = 2 glycerol teichoic acid (n=25), unlinked, + 2 Glycerol teichoic acid (n=25), unlinked, D-ala substituted + 2 Glycerol teichoic acid (n=25), unlinked, unsubstituted
Not balanced or not checked.
Compounds:
- Glucosyl Phosphoglycerol (SA) (MNXM11696; biggM:glcp_SA)
- glycerol teichoic acid (n=25), unlinked, (MNXM11705; seedM:cpd16074)
- Glycerol teichoic acid (n=25), unlinked, D-ala substituted (MNXM11706; biggM:gtca2)
- Glycerol teichoic acid (n=25), unlinked, unsubstituted (MNXM11710; biggM:gtca1)

The same reaction in each source database:
- ModelSEED: 2 glycerol teichoic acid (n=25), unlinked, + 2 glycerol teichoic acid (n=25), unlinked, unsubstituted + 2 glycerol teichoic acid (n=25), unlinked, D-ala substituted = Glucosyl Phosphoglycerol (SA)

Names: Glucosyl Phosphoglycerol Combination (SA); GLCPcom_SA

Source identifiers: ModelSEED rxn10861
MetaNetX MNXR136404
